A human gene variant entry

## Variations
* mutations; OmimVar: 606374

## Networks
* Glycosaminoglycan biosynthesis (nt06029)

## Diseases
* Multiple joint dislocations, short stature, craniofacial dysmorphism, and congenital heart defects (H01498)

This variant is B3GAT3 mutation.
KEGG variant 26229v1, Homo sapiens
Type: Loss of function
Gene: B3GAT3  beta-1,3-glucuronyltransferase 3

## References
* von Oettingen JE et al. Skeletal dysplasia, global developmental delay, and multiple congenital anomalies in a 5-year-old boy-report of the second family with B3GAT3 mutation and expansion of the phenotype. Am J Med Genet A 164A:1580-6 (2014) PMID:24668659
